Curated chemical-gene interactions, Comparative Toxicogenomics Database
Organism: Homo sapiens

The compound results in increased expression of mRNA:
- C3, NRIP1 (PMID 22989670)

The compound results in decreased activity of protein:
- TRPM4 (PMID 34335274)
- TRPM5 (PMID 18297105)

The compound results in decreased expression of mRNA:
- JAG1 (PMID 22989670)

The compound results in decreased activity of protein mutant form:
- SCN5A (PMID 30153324)

Interactions in context:
- the compound inhibits the reaction [Calcium results in increased activity of ANO1 protein] (PMID 25573456)
- the compound inhibits the reaction [[6-fluorotestosterone co-treated with Norgestrel] binds to and results in increased activity of AR protein] (PMID 33049310)
- CYP1A1 protein results in increased abundance of the compound (PMID 27137136)
- [CYP1A1 protein results in increased oxidation of phenanthrene] which results in increased abundance of the compound (PMID 27137136)
- CYP1A2 protein results in increased abundance of the compound (PMID 27137136)
- [CYP1A2 protein results in increased oxidation of phenanthrene] which results in increased abundance of the compound (PMID 27137136)
- CYP1B1 protein results in increased abundance of the compound (PMID 27137136)
- [CYP1B1 protein results in increased oxidation of phenanthrene] which results in increased abundance of the compound (PMID 27137136)
- CYP2A13 protein results in increased abundance of the compound (PMID 27137136)
- [CYP2A13 protein results in increased oxidation of phenanthrene] which results in increased abundance of the compound (PMID 27137136)
- the compound binds to and results in decreased activity of ESR1 protein (PMID 33049310)
- the compound inhibits the reaction [ESR2 protein binds to Estradiol] (PMID 22989670)
- ESR2 protein binds to the compound (PMID 22989670)
- the compound inhibits the reaction [Hydrogen Peroxide results in increased secretion of ICAM1 protein] (PMID 28214884)
- the compound binds to and results in increased activity of NR1I2 protein (PMID 33049310)
- the compound binds to and results in increased activity of PPARG protein (PMID 33049310)
- the compound inhibits the reaction [Hydrogen Peroxide results in increased secretion of SELE protein] (PMID 28214884)
- the compound binds to and results in increased activity of THRA protein (PMID 33049310)
- the compound binds to and results in increased activity of THRB protein (PMID 33049310)
- the compound inhibits the reaction [Arsenic Trioxide results in increased expression of TRPM4 protein] (PMID 31054354)
- the compound inhibits the reaction [Glutamic Acid results in increased activity of TRPM4 protein] (PMID 25047048)
- the compound inhibits the reaction [Hydrogen Peroxide results in increased expression of TRPM4 protein] (PMID 28214884)
- the compound inhibits the reaction [Hydrogen Peroxide results in increased secretion of VCAM1 protein] (PMID 28214884)

Effects on cell and tissue processes:
- the compound inhibits the reaction [Arsenic Trioxide results in increased apoptotic process], in Human Umbilical Vein Endothelial Cells (PMID 31054354)
- the compound inhibits the reaction [Hydrogen Peroxide results in increased apoptotic process], in Human Umbilical Vein Endothelial Cells (PMID 28214884)
- the compound inhibits the reaction [Aldosterone results in increased cell death], in Human Umbilical Vein Endothelial Cells (PMID 28214884)
- the compound inhibits the reaction [Lipopolysaccharides results in increased cell death], in Human Umbilical Vein Endothelial Cells (PMID 21565835)
- the compound results in decreased cell growth, in Heart Atria, Fibroblasts, Cells, Cultured (PMID 33047172)
- the compound inhibits the reaction [Arsenic Trioxide results in decreased cell migration], in Human Umbilical Vein Endothelial Cells (PMID 31054354)
- the compound inhibits the reaction [Hydrogen Peroxide results in increased cell migration], in Human Umbilical Vein Endothelial Cells (PMID 28214884)
- the compound inhibits the reaction [Arsenic Trioxide affects cellular calcium ion homeostasis], in Human Umbilical Vein Endothelial Cells, Cytosol (PMID 31054354)
- the compound inhibits the reaction [Aldosterone results in decreased cellular metabolic process], in Human Umbilical Vein Endothelial Cells (PMID 28214884)
- the compound inhibits the reaction [Arsenic Trioxide results in decreased cellular metabolic process], in Human Umbilical Vein Endothelial Cells (PMID 31054354)
- the compound inhibits the reaction [Hydrogen Peroxide results in decreased cellular metabolic process], in Human Umbilical Vein Endothelial Cells (PMID 28214884)
- the compound results in decreased cellular metabolic process, in Embryo, Mammalian, Kidney, Cell Line, Transformed (PMID 34335274)
- the compound inhibits the reaction [Arsenic Trioxide affects cellular sodium ion homeostasis], in Human Umbilical Vein Endothelial Cells, Cytosol (PMID 31054354)
- [the compound results in decreased activity of TRPM4 protein] which affects channel activity, in HEK293 Cells (PMID 18297105)
- the compound inhibits the reaction [[Calcium results in increased activity of ANO1 protein] which results in increased chloride channel activity], in HEK293 Cells (PMID 25573456)
- the compound affects DNA methylation, in Blood, Leukocytes (PMID 29906262)
- the compound results in increased gene expression, in Plasma (PMID 26758679)
- [Vehicle Emissions results in increased abundance of the compound] which affects micronucleus organization, in Blood, Lymphocytes (PMID 25370840)
- the compound affects monoatomic cation channel activity, in Stomach, Cell Line, Tumor (PMID 22308955)
- the compound results in decreased monoatomic cation channel activity, in HEK293 Cells (PMID 23428507)
- the compound inhibits the reaction [Ionomycin results in increased positive regulation of cation channel activity], in Lens, Crystalline, Epithelial Cells, Cells, Cultured (PMID 28603015)
- the compound inhibits the reaction [Arsenic Trioxide results in increased reactive oxygen species biosynthetic process], in Human Umbilical Vein Endothelial Cells, Intracellular Space (PMID 31054354)
- the compound inhibits the reaction [[Aldosterone affects reactive oxygen species metabolic process] which results in increased abundance of Reactive Oxygen Species], in Human Umbilical Vein Endothelial Cells, Intracellular Space (PMID 28214884)
- the compound inhibits the reaction [[Hydrogen Peroxide affects reactive oxygen species metabolic process] which results in increased abundance of Reactive Oxygen Species], in Human Umbilical Vein Endothelial Cells, Intracellular Space (PMID 28214884)
- the compound affects regulation of cation channel activity, in Urinary Bladder, Muscle, Smooth (PMID 26791488)
- the compound results in decreased respiratory system process, in Lung (PMID 26636906)

Compound: 9-phenanthrol (MeSH C091375)
